Organism: Homo sapiens
Assembly: Heterodimer

Components:
FOS (Protein c-Fos, UniProt P01100), 1 copy
ATF7 (Cyclic AMP-dependent transcription factor ATF-7, UniProt P17544), 1 copy

Evidence: physical interaction evidence used in manual assertion (ECO:0000353); intact:EBI-10890469
References: PMID 28186491, PMID 23661758, PMID 20102225

Complex: bZIP transcription factor complex, ATF7-FOS
Complex Portal accession: CPX-6783

Transcription factor complex which binds to a specific DNA consensus sequence to regulate transcription. The DNA recognition sequence depends on the composition of the bZIP dimer with the complex either binding to the preferred region of one of the partners or to a novel bZIP cognate site.

Properties: Dimerization is mediated by the basic leucine-zipper (bZIP) 60-80 amino acid domain, consisting of a highly conserved DNA binding basic region and a more diversified leucine zipper dimerization region. The latter domain adopts an alpha helical structure where leucine, or leucine-like, side chains line up on the same side of the helix and interact with the alpha helix of the leucine zipper of the other family member to enable dimer formation. DNA binding specificity appears to be linked to low-affinity binding sites which guide transcription factors to their cognate target sites.

Gene Ontology: DNA-binding transcription factor activity, RNA polymerase II-specific (GO:0000981); regulation of transcription by RNA polymerase II (GO:0006357); RNA polymerase II transcription regulatory region sequence-specific DNA binding (GO:0000977); RNA polymerase II transcription regulator complex (GO:0090575); nucleus (GO:0005634)